The Cancer Stem Phenotype by Long Non-Coding RNAs
Regulation of the Cancer Stem Phenotype by Long Non-Coding RNAs. Jose Adan Gutierrez-Cruz, et al. Cells. 2022 Aug;11(15):2352. PMC9367355, F5

The tumor microenvironment influences the activation of stemness regulatory lncRNAs in gastric cancer. LncRNAs, such as LINC01559, can be secreted by cells in the microenvironment via exosomes. LINC01559 enters cancer cells and activates the PI3K/AKT signaling pathway. There, it acts as a sponge for miR-1343-3p, allowing the translation of PGK1 kinase mRNA and activating the signaling pathway. In addition, this lncRNA acts as a signal to recruit chromatin remodeling complexes to the PTEN promoter region, preventing its expression. This allows the signaling system to be activated and the cancer cells to acquire capacities associated with the stem phenotype.

Automatic matches of the figure's words to Homo sapiens gene names (unchecked): LINC01559, PGK1, EZH2, PTEN
Automatic matches of the figure's words to Mus musculus gene names (unchecked): Pgk1, Ezh2, Pten
